ITGB1-NRP1 complex

Organism: Homo sapiens

Subunits:
Integrin beta-1 (ITGB1, UniProt P05556)
Neuropilin-1 (NRP1, UniProt O14786). The membrane-bound isoform 1 is a receptor involved in the development of the cardiovascular system, in angiogenesis, in the formation of certain neuronal circuits and in organogenesis outside the nervous system. It mediates the chemorepulsant activity of semaphorins. It binds to semaphorin 3A, The PLGF-2 isoform of PGF, The VEGF-165 isoform of VEGF and VEGF-B. Coexpression with KDR results in increased VEGF-165 binding to KDR as well as increased chemotaxis. It may regulate VEGF-induced angiogenesis.